Organism: Homo sapiens
Source: scConnect, family

Members (13):
1. SLC9A1, SLC9A2, SLC9A3, SLC9A4, SLC9A5, SLC9A6, SLC9A7, SLC9A8, SLC9A9, SLC9B1, SLC9B2, SLC9C1, SLC9C2

Category: SLC9 family of sodium/hydrogen exchangers